Possible Homo sapiens genes, matched automatically to the figure's text: APC, STAT3, STAT1

Caption: Regulation of the interleukin (IL)–17 axis is essential for oral immunity and homeostasis. (Left) Defects in the IL-17 pathway are linked to oral candidiasis. Defective generation of Th17 cells in patients with STAT3 mutations, gain-of-function STAT1 mutations, or impaired IL-17/IL-22 signaling (caused by IL-17 receptor or ligand mutations or neutralizing autoantibodies against IL-17/IL-22) are all linked to susceptibility to mucocutaneous (including oral) candidiasis. (Right) IL-17 overproduction is linked to aggressive periodontitis. Tissue neutrophils normally regulate IL-23 production by antigen presenting cells (e.g., macrophages) and expansion of Th17 cells. In contrast, leukocyte adhesion deficiency type I (LAD-I), which causes defective neutrophil transmigration, (1) leads to dysregulation of the IL-23/Th17 axis (2) and hence overproduction of the inflammatory and bone-resorptive cytokine IL-17 (3). Inflammatory tissue breakdown products serve as nutrients for the local microbiome, thereby contributing to dysbiosis (4). Microbial by-products (including lipopolysaccharide) persistently stimulate the disinhibited IL-23/17 axis (5), further amplifying the destructive response.
Paper: Inborn Errors in Immunity. N.M. Moutsopoulos, et al. J Dent Res. 2015 Jun;94(6):753-758. PMC4485330, F1
Pathway figure: Regulation of the interleukin (IL)–17 axis is essential for oral immunity and homeostasis
